Pathway figure: Irisin can exert a neuroprotective role by upregulating the ERK1/2 signaling pathway and Notch signaling pathway, and suppressing the TLR4/MYD88 pathway and ROS/NLRP3 pathway, respectively
Paper: The Neuroprotective Effect of Irisin in Ischemic Stroke. Yaqiang Liu, et al. Front Aging Neurosci. 2020;12:588958. PMC7782245, F2
Automatic matches of the figure's words to Homo sapiens gene names (unchecked): FNDC5, MAPK3, MAPK1, NOTCH1, NOTCH2, NOTCH3, NOTCH4, TLR4, NLRP3

Caption: Irisin can exert a neuroprotective role by upregulating the ERK1/2 signaling pathway and Notch signaling pathway, and suppressing the TLR4/MYD88 pathway and ROS/NLRP3 pathway, respectively. The results reduce brain edema, infarct size, oxidative stress, and inflammatory response.
